Organism: Homo sapiens

Regulation collected from pathway and interaction resources:
[this gene product] ([this gene product]) activates [this gene product] [DIP, HINT, HPRD, IntAct, Lit-BM-17, PhosphoSite, SIGNOR, iPTMnet; PMID 16973740, 20798350, 12637535, 21317875, 25968568, 26438213, 31371506, 33318494, 33335661, 34556859]
HSPA5 (Endoplasmic reticulum chaperone BiP) inhibits [this gene product] [BioGRID, HINT, HPRD, IntAct, KEGG, KEGG-MEDICUS, SIGNOR, SPIKE; PMID 37107185, 12637535, 26551274, 27238082, 31226023, 18624755]
MAP3K5 (Mitogen-activated protein kinase kinase kinase 5) activates [this gene product] [BioGRID, HPRD, Lit-BM-17, SIGNOR; PMID 12050113, 25241761, 25797626, 25249581]
DAB2IP (Disabled homolog 2-interacting protein) activates [this gene product] [SIGNOR; PMID 27858941]
MARCHF5 (E3 ubiquitin-protein ligase MARCHF5) inhibits [this gene product] [SIGNOR; PMID 31368599]
P4HB (Protein disulfide-isomerase) inhibits [this gene product] [SIGNOR; PMID 32149426]
PDIA6 (Protein disulfide-isomerase A6) inhibits [this gene product] [SIGNOR; PMID 24508390]
PPM1L (Protein phosphatase 1L) activates [this gene product] [SIGNOR; PMID 24327956]
PSEN1 (Presenilin-1) inhibits [this gene product] [HPRD, KEGG; PMID 10587643]
SOD1 (Superoxide dismutase [Cu-Zn]) activates [this gene product] [SIGNOR; PMID 18519638]
FOXP3 (Forkhead box protein P3) regulates transcription of [this gene product] [HTRIdb; PMID 20554955]
JUNB (Transcription factor JunB) induces transcription of [this gene product] [ExTRI, NTNU.Curated; PMID 24853417]
XBP1 (X-box-binding protein 1) induces transcription of [this gene product] [TRRUST, DoRothEA confidence D; PMID 20513357]
hsa-miR-199a-5p targets the mRNA of [this gene product] [miRTarBase; PMID 23598416]
Ubiquitination at Lys481 by MARCHF5 [SIGNOR; PMID 31368599]
Phosphorylation at Tyr628 by [this gene product] [PhosphoSite, RLIMS-P, SIGNOR; PMID 25968568]
Binding partners, no direction known: SYVN1 [BioGRID, HINT, HPRD, SPIKE; PMID 18369366, 26551274]

Intercellular roles and location: intracellular, receptor, transmembrane, transmembrane predicted
SIGNOR pathways: COVID-19 Causal Network; SARS-CoV ER STRESS
NetPath pathways: Corticotropin-releasing hormone (CRH)

Target: ERN1
Identifier: O75460
Protein name: Serine/threonine-protein kinase/endoribonuclease IRE1